MicroRNA: role in macrophage polarization and the pathogenesis of the liver fibrosis
MicroRNA: role in macrophage polarization and the pathogenesis of the liver fibrosis. Wen Yu, et al. Front Immunol. 2023;14:1147710. PMC10149999, F2

miRNAs modulate the macrophage polarization and participate in the liver fibrosis through different signaling pathway.
